Immune-regulatory role of L
The potential therapeutic role of Lactobacillus reuteri for treatment of inflammatory bowel disease. Huiyu Wang, et al. Am J Transl Res. 2020;12(5):1569-1583. PMC7270012, F1

The immune-regulatory role of L. reuteri in IBD. L. reuteri provides indole derivatives of dietary Trp, such as indole-3-lactic acid, which activate AhR and lead to the down-regulation of Thpok and subsequent reprogramming of CD4+ IELs into DPIELs. The R2lc and 2010 strains of L. reuteri activated AhR through the cluster of polyketone synthase (PKS), a pathway that is unrelated to Trp metabolism. Activation of AhR promotes the production of interleukin-22 (IL-22), which enhances the innate immune response by inducing production of antimicrobial peptides (Reg3-lectins) to fight off intestinal pathogens and to protect intestinal tissues from damage due to inflammation by increasing the expression of tight junction proteins.

Automatic matches of the figure's words to Homo sapiens gene names (unchecked): TYRP1, AHR, IL22
